L-serine biosynthesis in Thiobacillus denitrificans (strain ATCC 25259 / T1)

Class: Amino-acid biosynthesis

Sub-pathway: L-serine from 3-phospho-D-glycerate
Step 2 of 3: Phosphoserine aminotransferase, gene serC (Tbd_0949), UniProt Q3SK88, EC 2.6.1.52
  O-phospho-L-serine + 2-oxoglutarate = 3-phosphooxypyruvate + L-glutamate [RHEA:14329]
  4-(phosphooxy)-L-threonine + 2-oxoglutarate = (R)-3-hydroxy-2-oxo-4-phosphooxybutanoate + L-glutamate [RHEA:16573]
  Cofactors: pyridoxal 5'-phosphate
  Location: Cytoplasm
  Evidence for the pathway: by sequence model
